Relations of Homo sapiens AKAP10 in Comparative Toxicogenomics Database, through Pathway Commons
This database curates links between chemicals and genes. Its gene-to-gene pairs are inferred by rule, often only because both genes are linked to the same chemical, so the cited papers may not show a direct effect.

AKAP10 has its expression controlled by INS [PMID 28628672]; NOG [PMID 27188386].
AKAP10 has its state changed by AQP7 [PMID 11972053, 32406909]; AQP9 [PMID 11972053, 19341753, 32406909]; AS3MT [PMID 28537708, 32406909]; CTSL [PMID 23968587, 32406909]; GSTO1 [PMID 16930657, 32406909]; PNP [PMID 12928150, 19248796, 32406909]; SLCO1B1 [PMID 16479312, 32406909].
AKAP10 is affected by (-)-demecolcine [PMID 23649840]; 3-isobutyl-1-methyl-7H-xanthine [PMID 28628672]; FR900359 [PMID 37730182]; N(alpha)-methyl-L-tryptophan [PMID 31054353]; Resveratrol [PMID 23557933]; Vincristine [PMID 23649840]; all-trans-retinoic acid [PMID 33167477]; arsenite(3-) [PMID 32406909]; atrazine [PMID 22378314]; benzo[a]pyrene [PMID 27901495]; bisphenol F [PMID 28628672]; caffeine [PMID 35688186]; dexamethasone [PMID 28628672]; dicrotophos [PMID 28302478]; dorsomorphin [PMID 27188386]; doxorubicin [PMID 29803840]; formaldehyde [PMID 20655997]; indometacin [PMID 28628672]; irinotecan [PMID 15956246]; lead(0) [PMID 28903495]; leflunomide [PMID 28988120]; methyl methanesulfonate [PMID 23649840]; paracetamol [PMID 21420995, 22230336]; phenylmercury acetate [PMID 26272509, 27188386]; trichostatin A [PMID 24935251].
AKAP10 is affected by valproic acid [PMID 23179753, 26705709, 29154799].
AKAP10 is in a complex with G3BP1.